# aconitate hydratase A / 2-methylisocitrate dehydratase
KEGG ortholog K27802
Symbol: acnA
EC: 4.2.1.3, 4.2.1.99

## Reactions catalysed
- Citrate <=> Isocitrate (R01324)
- Citrate <=> cis-Aconitate + H2O (R01325)
- Isocitrate <=> cis-Aconitate + H2O (R01900)
- (2S,3R)-3-Hydroxybutane-1,2,3-tricarboxylate <=> (Z)-But-2-ene-1,2,3-tricarboxylate + H2O (R04425)

## Pathways
- Citrate cycle (TCA cycle) (map00020)
- Glyoxylate and dicarboxylate metabolism (map00630)
- Propanoate metabolism (map00640)
- Carbon fixation pathways in prokaryotes (map00720)
- Metabolic pathways (map01100)
- Biosynthesis of secondary metabolites (map01110)
- Microbial metabolism in diverse environments (map01120)
- Carbon metabolism (map01200)
- 2-Oxocarboxylic acid metabolism (map01210)
- Biosynthesis of amino acids (map01230)

## Modules
- Citrate cycle (TCA cycle, Krebs cycle) (M00009)
- Citrate cycle, first carbon oxidation, oxaloacetate => 2-oxoglutarate (M00010)
- Glyoxylate cycle (M00012)
- Reductive citrate cycle (Arnon-Buchanan cycle) (M00173)
- Methylaspartate cycle (M00740)
- Methylcitrate cycle (M00982)

## Functional classification
- Enzymes > 4. Lyases > 4.2  Carbon-oxygen lyases > 4.2.1  Hydro-lyases > 4.2.1.3  aconitate hydratase
- Enzymes > 4. Lyases > 4.2  Carbon-oxygen lyases > 4.2.1  Hydro-lyases > 4.2.1.99  2-methylisocitrate dehydratase

## Genes in model organisms
- Escherichia coli K-12 MG1655: acnA
- Bacillus subtilis subsp. subtilis 168: citB
- Mycobacterium tuberculosis H37Rv: acn
- Pseudomonas aeruginosa PAO1: acnA

## Cross-references
- COG: COG1048
- GO: 0003994 0047456

## References
- Varghese S et al. Contrasting sensitivities of Escherichia coli aconitases A and B to oxidation and iron depletion. J Bacteriol 185:221-30 (2003) doi:10.1128/JB.185.1.221-230.2003
- Horswill AR and Escalante-Semerena JC. In vitro conversion of propionate to pyruvate by Salmonella enterica enzymes: 2-methylcitrate dehydratase (PrpD) and aconitase Enzymes catalyze the conversion of 2-methylcitrate to 2-methylisocitrate. Biochemistry 40:4703-13 (2001) doi:10.1021/bi015503b
